Reaction: 2 L-dopa (MNXM279) = O2 (MNXM735438) + 2 L-tyrosine (MNXM76)
Mass and charge balanced.

The same reaction in each source database:
- BiGG: 2 3,4-Dihydroxy-L-phenylalanine = O2 O2 + 2 L-Tyrosine
- KEGG: Oxygen + 2 L-Tyrosine <=> 2 3,4-Dihydroxy-L-phenylalanine
- MetaCyc: 2 L-tyrosine + dioxygen => 2 L-dopa
- Rhea: 2 L-tyrosine + O2 = 2 L-dopa
- SABIO-RK: 2 L-Tyrosine + O2 = 2 L-Dopa
- ModelSEED: O2 + 2 L-Tyrosine = 2 L-Dopa
- VMH: O2 + 2 L-tyrosine => 2 L-dopa

Names: Tyrosine:dopa oxidase; 1,2-benzenediol:oxygen oxidoreductase; 1,2-Benzenediol:oxygen oxidoreductase; R00031; catechol oxidase; tyrosinase
EC numbers: 1.10.3.1 (catechol oxidase); 1.14.18.1 (tyrosinase)
Source identifiers: BiGG TYRDOPO, KEGG R00031, MetaCyc RXN-5861, Rhea 34283, SABIO-RK 622, ModelSEED rxn00024, VMH TYRDOPO
MetaNetX MNXR104991
